Water Pollutants, Chemical
Potamopyrgus antipodarum, Comparative Toxicogenomics Database, MeSH D014874

Water Pollutants, Chemical results in increased expression of mRNA:
- PHB2 (PMID 24576698)

Effects on cell and tissue processes:
- Water Pollutants, Chemical affects estrogen metabolic process (PMID 24576698)
- Water Pollutants, Chemical affects testosterone biosynthetic process (PMID 24576698)
